Reaction: 2 NADH (MNXM10) + Unknown (MNXM1104963) = malonaldehyde (MNXM1108374) + 2 NAD(+) (MNXM8) + H2O (WATER)
Not balanced or not checked.
Compounds:
- NADH (MNXM10; chebi:57945), C21H27N7O14P2, charge -2, SMILES NC(=O)C1=CN([C@@H]2O[C@H](COP(=O)([O-])OP(=O)([O-])OC[C@H]3O[C@@H](N4C=NC5=C4N=CN=C5N)[C@H](O)[C@@H]3O)[C@@H](O)[C@H]2O)C=CC1
- Unknown (MNXM1104963; sabiorkM:7)
- malonaldehyde (MNXM1108374; chebi:566274), C3H4O2, charge 0, SMILES O=CCC=O
- NAD(+) (MNXM8; chebi:57540), C21H26N7O14P2, charge -1, SMILES NC(=O)C1=CC=C[N+]([C@@H]2O[C@H](COP(=O)([O-])OP(=O)([O-])OC[C@H]3O[C@@H](N4C=NC5=C4N=CN=C5N)[C@H](O)[C@@H]3O)[C@@H](O)[C@H]2O)=C1
- H2O (WATER; mnx:WATER), H2O, charge 0, SMILES [H]O[H]

The same reaction in each source database:
- SABIO-RK: 2 NAD+ + H2O + Malondialdehyde = Unknown + 2 NADH + H+

Names: retinal dehydrogenase
EC numbers: 1.2.1.36 (retinal dehydrogenase)
Source identifiers: SABIO-RK 7285
MetaNetX MNXR133350
